prolylarginine
Rattus norvegicus, Comparative Toxicogenomics Database, MeSH C045406

Effects on cell and tissue processes:
- [[Selenium deficiency co-treated with T-2 Toxin] affects peptide metabolic process] which results in decreased abundance of prolylarginine, in Heart (PMID 38796086)
